Pathway: 4-amino-4-deoxy-alpha-L-arabinose undecaprenyl phosphate biosynthesis
Organism: Yersinia enterocolitica serotype O:8 / biotype 1B (strain NCTC 13174 / 8081)

Class: Glycolipid biosynthesis

Sub-pathway: 4-amino-4-deoxy-alpha-L-arabinose undecaprenyl phosphate from UDP-4-deoxy-4-formamido-beta-L-arabinose and undecaprenyl phosphate
Step 1 of 2: Undecaprenyl-phosphate 4-deoxy-4-formamido-L-arabinose transferase, gene arnC (YE2191), UniProt A1JPP5, EC 2.4.2.53
  UDP-4-deoxy-4-formamido-beta-L-arabinose + di-trans,octa-cis-undecaprenyl phosphate = 4-deoxy-4-formamido-alpha-L-arabinopyranosyl di-trans,octa-cis-undecaprenyl phosphate + UDP [RHEA:27722]
  Location: Cell inner membrane; Multi-pass membrane protein
  Function: Catalyzes the transfer of 4-deoxy-4-formamido-L-arabinose from UDP to undecaprenyl phosphate. The modified arabinose is attached to lipid A and is required for resistance to polymyxin and cationic antimicrobial peptides.
  Evidence for the pathway: by sequence model
Step 2 of 2: Probable 4-deoxy-4-formamido-L-arabinose-phosphoundecaprenol deformylase ArnD, gene arnD (YE2189), UniProt A1JPN1, EC 3.5.1.n3
  4-deoxy-4-formamido-alpha-L-arabinopyranosyl di-trans,octa-cis-undecaprenyl phosphate + H2O = 4-amino-4-deoxy-alpha-L-arabinopyranosyl di-trans,octa-cis-undecaprenyl phosphate + formate [RHEA:27734]
  Evidence for the pathway: by sequence model
